Aip (MGI:MGI:109622)
GO-CAM causal activity model. Organism: Mus musculus.

Annotated activities:
- Aip has RNA polymerase II-specific DNA-binding transcription factor binding; input Ahr [PMID 9083006]
- Aip acts causally upstream of or within xenobiotic metabolic process [PMID 9083006]
- Aip has protein binding; input Lrp1b [PMID 15082773]
- Aip has transcription coregulator activity [PMID 9083006]
Other statements:
- Aip (located in cytosol) [PMID 17329248]
- Aip (located in cytosol) [PMID 9083006]
- Aip (located in membrane) [PMID 15082773]
- Aip (part of aryl hydrocarbon receptor complex) [PMID 9083006]